NOL3: pathway-derived functional interactions
Reactome functional interaction network. Organism: Homo sapiens.

- NOL3 is acted on by [expression control] AR, CEBPE, ESR1, ETS2, JUN, LEF1, MYB, MYBL2, NFIC, NFKB1, NR3C1, PGR, POU2F1, RELA, SMAD3, SP1, SP3, STAT3, TP53.